One subsystem of Bordbar2011_HumanErythrocyte_MetabolicNetwork (BioModels MODEL1106080000), a genome-scale metabolic model of Homo sapiens: 3 reactions and 2 genes.

- Adenine + 5-Phospho-alpha-D-ribose 1-diphosphate → AMP + Diphosphate in the cytoplasm. adenine phosphoribosyltransferase (EC 2.4.2.7, 2.4.2.8), encoded by AprT.1.
- Guanine + 5-Phospho-alpha-D-ribose 1-diphosphate → GMP + Diphosphate in the cytoplasm. guanine phosphoribosyltransferase (EC 2.4.2.22, 2.4.2.7, 2.4.2.8), encoded by HprT1.1.
- Hypoxanthine + 5-Phospho-alpha-D-ribose 1-diphosphate → IMP + Diphosphate in the cytoplasm. hypoxanthine phosphoribosyltransferase (Hypoxanthine) (EC 2.4.2.8), encoded by HprT1.1.

Subsystem: Salvage Pathway